Protein complexes predicted from mass spectrometry experiments, hu.MAP 3.0, confidence level 1 of 6 (1 is the highest)
Organism: Homo sapiens
Each line gives the genes, then the name.

RALA, PICALM -> Complex 01840.1
PLEKHG5, GNG2, KCTD12 -> Complex 01841.1
SIX1, CCDC85A -> Complex 01842.1
ITGA7, SUSD4 -> Complex 01843.1
SNX17, SEZ6L -> Complex 01844.1
BID, BIK, BCL2L2, TNIP3, BMF -> Complex 01845.1
LRTM2, ALG14 -> Complex 01846.1
MTCL3, RIOK2 -> Complex 01847.1
MAT2A, MAT1A, MAT2B -> Complex 01848.1
PRKACA, PRKACG, PRKACB, PRKAR1B, PRKX, AKAP13, CRYBG3, GPR161, AKAP1, CDK5RAP2, AKAP11 -> Complex 01849.1
AVIL, VIL1, SP4 -> Complex 01850.1
RHBDL1, MAGI2, DLG3 -> Complex 01851.1
MAP2K3, MAP2K6 -> Complex 01852.1
MROH1, GML -> Complex 01853.1
F2RL1, TEX2, DNAJB14 -> Complex 01854.1
TSC22D2, TSC22D1, TSC22D3, NRBP2, SH2B3, TSC22D4 -> Complex 01855.1
MRPL45, MRPL33, MRPL12, MRPL28, MRPL58, MRPL51, RPUSD3, MRPL54, MRPL14, MRPL21, MRPL55, MRPL10, MRPL30, MRPL24, MALSU1, MRPL53, MRPL34, MRPL57, MRPL32, MRPL20, MRPL13, MRPL37, MRPS30, MRPL40, MRPS18A, MRPL22, MRPL16, MRPL39, MRPL35, SLC25A10, MRPL42 -> Complex 01856.1
LRP2, TRAM2, ANKRD13C, SLC35F5, TTYH2, MANSC1 -> Complex 01857.1
IFNA10, RHOH -> Complex 01858.1
MTOR, THADA, VSIG2, XPO6, XPO5 -> Complex 01859.1
SPRR2E, HIBADH -> Complex 01860.1
FRAT2, SYNE2 -> Complex 01861.1
NOL8, HJURP -> Complex 01862.1
CACNB1, RBMXL3 -> Complex 01863.1
L1CAM, CNTN1 -> Complex 01864.1
CDK20, FOXJ1, TBC1D32, MTMR4, CFAP20 -> Complex 01865.1
SEMA3A, RTN4RL2, TMTC2, NTPCR, SDF2L1 -> Complex 01866.1
AVPI1, PSMG3 -> Complex 01867.1
SNRPG, USP39, CENATAC, DDX23, TUT1 -> Complex 01868.1
DHPS, SUSD4 -> Complex 01869.1
TSHR, ADAMTS7 -> Complex 01870.1
HSD17B2, REEP5, TMEM128, SCAMP4, MIMS2 -> Complex 01871.1
FUT7, GPR160 -> Complex 01872.1
SEL1L3, GPX8 -> Complex 01873.1
XAGE3, ZNF462, EHMT2, ADNP, ZNF644, EHMT1 -> Complex 01874.1
ZNF780A, RPL13, BEND7, ZNF317, ZNF184, ZNF624 -> Complex 01875.1
GLCE, HLA-DRA, CHST9, GABRQ -> Complex 01876.1
MET, DAG1 -> Complex 01877.1
CDC42EP1, TUBB8 -> Complex 01878.1
SPATA1, TLK2, TLK1, CIZ1 -> Complex 01879.1
